Loaded-GdnH (cpd36117) in ModelSEED biochemistry

formula C25H49N8O10PR2S, charge 2; SMILES *[NH2+][C@@H](COP(=O)([O-])OCC(C)(C)[C@@H](O)C(=O)NCCC(=O)NCCSC(=O)[C@@H](N)[C@@H]([NH3+])CCC[C@@H](O)CC1C[NH+]=C(N)N1)C(*)=O

Synonyms: (2S,3S,7R)-2-amino-3-amino-7-hydroxy-8-(2-iminoimidazolidin-4-yl)octanoyl-[GdnH polyketide synthase]

MetaCyc Loaded-GdnH

Formed in:
- 8 NADPH + L-Glutamate + 9 H+ + Glycocyamine + 2 Malonyl-acyl-carrierprotein- + Aminomalonyl-PCP <=> 6 H2O + 8 NADP + CO2 + 2-Oxoglutarate + 2 ACP + Loaded-GdnH (rxn42542)
- 8 NADPH + L-Glutamate + 10 H+ + 2 Malonyl-CoA + Aminomalonyl-PCP + guanidinoacetyl-[polyketide synthase] <=> 5 H2O + 8 NADP + 2 CoA + CO2 + 2-Oxoglutarate + ACP + Loaded-GdnH (rxn58051)
Consumed in:
- H2O + Loaded-GdnH <=> H+ + ACP + (2S,3S,7R)-2-amino-3-amino-7-hydroxy-8-(2-iminoimidazolidin-4-yl)octanoate (rxn42912)